EC 4.2.1.144: 3-amino-5-hydroxybenzoate synthase

Reaction catalysed:
- 5-deoxy-5-amino-3-dehydroshikimate = 3-amino-5-hydroxybenzoate + H2O + H(+)
Other names: AHBA synthase
Comments:
- The enzyme from the bacterium Amycolatopsis mediterranei participates in the pathway for rifamycin B biosynthesis.
- The enzyme also functions as a transaminase earlier in the pathway, producing UDP-alpha-D-kanosamine.
Class: Lyases (EC 4.-.-.-) > Carbon-oxygen lyases (EC 4.2.-.-) > Hydro-lyases (EC 4.2.1.-)
Rhea reactions: 5-deoxy-5-amino-3-dehydroshikimate = 3-amino-5-hydroxybenzoate + H2O + H(+) (RHEA:35771)
Cofactors recorded on its proteins: pyridoxal 5'-phosphate (1)
Pathways recorded on its proteins:
- Antibiotic biosynthesis; rifamycin B biosynthesis (1)

Swiss-Prot proteins (1 in 1 organisms):
- Amycolatopsis mediterranei (strain S699) (Nocardia mediterranei): rifK (O52552)
